Tricarboxylic acid (TCA) cycle

Organism: Cryptosporidium muris RN66
Source: Library of Apicomplexan Metabolic Pathways (LAMP)

Tricarboxylic acid cycle also called citrate cycle and Krebs cycle is the third step in aerobic respiration. In eukaryotes, this process takes place in the mitochondrial matrix. It utilises acetyl-CoA from pyruvate oxidation or fatty acid/protein degradation as substrate. In addition, each cycle utilises 2 H2O molecules and generates CO2 and coenzyme-A. This is a cycle of eight enzymes catalysing nine reactions where oxaloacetate, which reacts with acetyl-CoA in the first step, is replenished in the last step. The reverse of this cycle called reverse or reductive Krebs cycle also occurs in some bacteria which utilises CO2 and H2O to synthesise carbon compounds.
Genes for all the enzymes of this pathway are present in the Cryptosporidium muris genome. The TCA cycle is absent in other Cryptosporidium species such as Cryptosporidium parvum and Cryptosporidium hominis. Comparison of C. muris pathway to the TCA cycle of Toxoplasma gondii shows that C. muris possess one isoform of citrate synthase (2.3.3.1) as opposed to 3 isoenzymes in T. gondii (two with 2.3.3.1 and other with 2.3.3.8 annotations).

Sources and fates of metabolites:
- substrate CoA, from CoA biosynthesis
- product Malate, used in Host
- substrate Acetyl-CoA, from Pyruvate metabolism, Fatty acid elongation in the cytosol, Fatty acid elongation in the ER

Enzymes:
- Malate dehydrogenase; EC Number: 1.1.1.37; Gene id: CMU_006400
- Isocitrate dehydrogenase; EC Number: 1.1.1.42; Gene id: CMU_033490
- Malalte:quinone oxidoreductase; EC Number: 1.1.5.4; Gene id: CMU_024300
- Oxoglutarate dehydrogenase E1 subunit; EC Number: 1.2.4.2; Gene id: CMU_035820
- Succinate dehydrogenase; EC Number: 1.3.5.1; Gene id: CMU_014010
- Succinate dehydrogenase; EC Number: 1.3.99.1; Gene id: CMU_043190
- Dihydrolipoamide dehydrogenase; EC Number: 1.8.1.4; Gene id: CMU_023430
- Dihydrolipoamide S-succinyl transferase; EC Number: 2.3.1.61; Gene id: CMU_020490
- Citrate (si)-synthase; EC Number: 2.3.3.1; Gene id: CMU_028110
- Fumarate hydratase; EC Number: 4.2.1.2; Gene id: CMU_026970
- Aconitate hydratase; EC Number: 4.2.1.3; Gene id: CMU_018780
- Succinate-CoA ligase; EC Number: 6.2.1.4; Gene id: CMU_040940
- Succinate-CoA ligase; EC Number: 6.2.1.5; Gene id: CMU_032980
- Mitochondrial carrier protein; EC Number: none; Gene id: CMU_025080
- Acetyl-CoA transporter; EC Number: none; Gene id: CMU_027760
- Oxoglutarate/malate translocator; EC Number: none; Gene id: CMU_035290
